iSBO_1134: Transport Inner Membrane
Organism: Shigella boydii Sb227
5 reactions and 2 genes.

1. Tartrate facilitated transport periplasm
   L-tartrate [periplasm] <-> L-tartrate [cytosol]

2. 4 hydroxyphenylacetate transport in via proton symport periplasm
   4-Hydroxyphenylacetate [periplasm] + H+ [periplasm] -> 4-Hydroxyphenylacetate [cytosol] + H+ [cytosol]
   Genes: hpaX [SBO_4406]

3. Aminoimidazole riboside facilitated transport periplasm
   Aminoimidazole-riboside [periplasm] <-> Aminoimidazole-riboside [cytosol]

4. L cystine uptake via ABC system periplasm, EC 3.6.3.21
   ATP [cytosol] + L Cystine [periplasm] + H2O [cytosol] -> ADP [cytosol] + L Cystine [cytosol] + H+ [cytosol] + Phosphate [cytosol]

5. Oxaloacetate transport via proton symport 2 H  periplasm
   2 H+ [periplasm] + Oxaloacetate [periplasm] -> 2 H+ [cytosol] + Oxaloacetate [cytosol]
   Genes: dctA [SBO_3527]